6-phospho-beta-D-galactose (cpd33099) in ModelSEED biochemistry

formula C6H11O9P, charge -2, mass 258.121; SMILES O=P([O-])([O-])OC[C@H]1O[C@@H](O)[C@H](O)[C@@H](O)[C@H]1O; InChIKey NBSCHQHZLSJFNQ-FPRJBGLDSA-L

Synonyms: beta-D-galactose 6-phosphate

MetaCyc CPD-15712

Formed in:
- 6-Phospho-D-galactose <=> 6-phospho-beta-D-galactose (rxn42835)
- H+ [inside] + beta D-Galactose [outside] + PTSH-PHOSPHORYLATED [inside] <=> Protein-Histidines [inside] + 6-phospho-beta-D-galactose [inside] (rxn45469)